Organism: Mus musculus
Assembly: Heterotrimer

Components:
1. Polg (DNA polymerase subunit gamma-1, UniProt P54099), 1 copy
2. Polg2 (DNA polymerase subunit gamma-2, UniProt Q9QZM2), 2 copies

EC: 2.7.7.7
Rhea reactions: RHEA:22508
PDB structures: 1g5h
Evidence: biological system reconstruction evidence based on orthology evidence used in manual assertion (ECO:0005544)
References: PMID 16464011, PMID 11172710

Complex: Mitochondrial DNA polymerase gamma complex
Complex Portal accession: CPX-2094
Also called: Gamma DNA polymerase complex; Mitochondrial DNA polymerase

Responsible for DNA synthesis in all replication, recombination, and repair transactions involving mitochondrial DNA. Utilizes a wide variety of DNA substrates, being most efficient on substrates with high primer density.

Properties: The catalytic subunit, POLG, possesses both polymerase and proofreading exonuclease activities. The accessory subunit, POLG2, increases enzyme processivity. PolG primarily interacts with only one monomer of the POLG2 dimer. The complex undergoes conformational changes in the presence of DNA and substrate with the dimeric POLG2 rotating to increase the interaction between POLG and the distal POLG2 monomer.

Gene Ontology: DNA-directed DNA polymerase activity (GO:0003887); gamma DNA polymerase complex (GO:0005760); mitochondrial DNA replication (GO:0006264); DNA binding (GO:0003677); mitochondrial matrix (GO:0005759)